Tetrachlorodibenzodioxin
Aves, Comparative Toxicogenomics Database, MeSH D013749

Interactions in context:
- AHR1 protein results in increased susceptibility to Tetrachlorodibenzodioxin (PMID 22841771)
- Tetrachlorodibenzodioxin binds to and results in increased activity of AHR1 protein (PMID 22841771)
- [Tetrachlorodibenzodioxin binds to and results in increased activity of AHR1 protein] which results in increased expression of CYP1A1 mRNA (PMID 22841771)
